Pentose and glucuronate interconversion in Caulobacter vibrioides (strain NA1000 / CB15N) (Caulobacter crescentus)

Class: Carbohydrate metabolism

Member: Uronate isomerase, gene uxaC (CCNA_01557), UniProt B8H5V4, EC 5.3.1.12
  D-glucuronate = D-fructuronate [RHEA:13049]
  aldehydo-D-galacturonate = keto-D-tagaturonate [RHEA:27702]
  Evidence for the pathway: by sequence model
